sphingomyelin phosphodiesterase D (Class I) (EC 3.1.4.41): catalytic mechanism

Sphingomyelinase D (SMase D), isolated from Loxosceles laeta, catalyses the hydrolysis of sphingomyelin to ceramide 1-phosphate (C1P) and choline, and the hydrolysis of lysophosphatidyl choline to lysophosphatidic acid (LPA) and choline. This enzyme belongs to class I of the SMase D enzymes. SMase D is a component of Loxosceles spider venom and and is the principle toxin causing dermonecrosis, acute renal failure, platelet aggregation and systemic intravascular haemolysis. SMase D activity is not found anywhere else in the animal kingdom but some pathogenic bacteria, such as Corynebacterium pseudotuberculosis, produce a similar enzyme as an exotoxin. This enzyme belongs to the arthropod phospholipase D family, Class I subfamily. In addition to hydrolysing sphingomyelin, the enzyme can hydrolyse lysophosphatidyl choline to lysophosphatidic acid and choline.
Reference protein: Dermonecrotic toxin LlSicTox-alphaIII1i,  (Q8I914) of Loxosceles laeta (South American recluse spider) (Scytodes laeta)
Reaction: water (CHEBI:15377) + sphingomyelin d18:1 (CHEBI:17636) => choline (CHEBI:15354) + N-acylsphingosine 1-phosphate(2-) (CHEBI:57674) + hydron (CHEBI:15378)

Mechanism proposal 1 (rating 3 of 3): His47 is the nucleophile for attack on the phosphorous of the scissile phosphodiester. The resulting penta-coordinated intermediate is stabilised through interactions with Trp230 and Lys93, and water-mediated interactions to Mg(II). The intermediate collapses and the choline leaving group is protonated by His12. Water is deprotonated by His12 and then is the nucleophile for attack on the phosphorous of the intermediate. The resulting penta-coordinated intermediate is stabilised as before and collapses to eliminate His47 and form C1P.
Step 1. His47 is the nucleophile for attack on the phosphorous of the scissile phosphodiester. A penta-coordinated intermediate is formed.
Step 2. The intermediate collapses and eliminates choline, which is protonated by His12.
Step 3. His12 deprotonates water, which then acts as the nucleophile for attack on the phosphorous centre of the intermediate. A penta-coordinated intermediate is formed.
Step 4. The intermediate collapses and eliminates His47. This forms ceramide 1-phosphate.
Chemical components: bimolecular nucleophilic addition, intermediate terminated, overall product formed, native state of enzyme regenerated, hydrolysis, enzyme-substrate complex cleavage, unimolecular elimination by the conjugate base, intermediate collapse, overall reactant used, intermediate formation, proton transfer
References: Structural Basis of the Sphingomyelin Phosphodiesterase Activity in Neutral Sphingomyelinase from Bacillus cereus (PMID:16595670); His151 and His296 Are the Acid-Base Catalytic Residues of Bacillus cereus Sphingomyelinase in Sphingomyelin Hydrolysis (PMID:12843611); Structural insights into the catalytic mechanism of sphingomyelinases D and evolutionary relationship to glycerophosphodiester phosphodiesterases (PMID:16480957); Structural Basis for Metal Ion Coordination and the Catalytic Mechanism of Sphingomyelinases D (PMID:15654080); Spider's venom phospholipases D: A structural review. (PMID:28951301)

Catalytic residues:
- Glu58 (Glu32 in PDB 2f9r chain B, CATH 3.20.20.190): metal ligand
- Asp117 (Asp91 in PDB 2f9r chain B, CATH 3.20.20.190): metal ligand
- His38 (His12 in PDB 2f9r chain B, CATH 3.20.20.190): hydrogen bond acceptor, hydrogen bond donor, proton acceptor, proton donor
- Asp60 (Asp34 in PDB 2f9r chain B, CATH 3.20.20.190): attractive charge-charge interaction, electrostatic stabiliser, hydrogen bond acceptor, metal ligand
- Trp256 (Trp230 in PDB 2f9r chain B, CATH 3.20.20.190): electrostatic stabiliser, hydrogen bond donor
- Asp259 (Asp233 in PDB 2f9r chain B, CATH 3.20.20.190): activator, hydrogen bond acceptor
- Asn278 (Asn252 in PDB 2f9r chain B, CATH 3.20.20.190): activator, hydrogen bond acceptor, hydrogen bond donor
- His73 (His47 in PDB 2f9r chain B, CATH 3.20.20.190): covalently attached, hydrogen bond donor, nucleofuge, nucleophile
- Gly74 (Gly48 in PDB 2f9r chain B, CATH 3.20.20.190), main-C: activator, electrostatic stabiliser, hydrogen bond acceptor, hydrogen bond donor
- Asp78 (Asp52 in PDB 2f9r chain B, CATH 3.20.20.190): activator, hydrogen bond acceptor
- Lys119 (Lys93 in PDB 2f9r chain B, CATH 3.20.20.190): attractive charge-charge interaction, electrostatic stabiliser, hydrogen bond donor
